# 1-phosphatidylinositol 4,5-bisphosphate phosphodiesterase delta-3 (1-phosphatidylinositol 4,5-bisphosphate phosphodiesterase 1, PLC1, UniProt P32383)

Organism: Saccharomyces cerevisiae S288C
EC: 3.1.4.11

## Reactions catalysed
Inositol 1,4,5-trisphosphate + Water => 1,2-diacylglycerol + 1-phosphatidyl-1D-myo-inositol 4,5-biphosphate

## Function
The production of the second messenger molecules diacylglycerol (DAG) and inositol 1,4,5-trisphosphate (IP3) is mediated by activated phosphatidylinositol-specific phospholipase C enzymes. Required for cell growth, osmoresistance and expression of GPD1.